iCHOv1: CITRIC ACID CYCLE
Organism: Cricetulus griseus
18 reactions and 24 genes.

- ATP + Citrate + Coenzyme A -> Acetyl-CoA + ADP + Oxaloacetate + Phosphate in the cytosol. ATP-Citrate lyase (EC 4.1.3.6, 2.3.3.8), encoded by Acly.
- L-Malate + Nicotinamide adenine dinucleotide <-> H+ + Nicotinamide adenine dinucleotide - reduced + Oxaloacetate in the cytosol. Malate dehydrogenase (EC 1.1.1.37, 1.1.1.299), encoded by Mdh1b or Mdh1.
- Citrate <-> Isocitrate in the cytosol. Aconitate hydratase (EC 4.2.1.3), encoded by Aco1 or Aco2.
- Isocitrate + Nicotinamide adenine dinucleotide phosphate -> 2-Oxoglutarate + CO2 + Nicotinamide adenine dinucleotide phosphate - reduced in the cytosol. Isocitrate dehydrogenase (NADP) (EC 1.1.1.42), encoded by Idh1.
- Fumarate + H2O <-> L-Malate in the cytosol. Fumarase (EC 4.2.1.2), encoded by Fh.
- Isocitrate + Nicotinamide adenine dinucleotide phosphate -> 2-Oxoglutarate + CO2 + Nicotinamide adenine dinucleotide phosphate - reduced in the peroxisome/glyoxysome. Isocitrate dehydrogenase  NADP (EC 1.1.1.42), encoded by Idh1.
- L-Malate + Nicotinamide adenine dinucleotide <-> H+ + Nicotinamide adenine dinucleotide - reduced + Oxaloacetate in the peroxisome/glyoxysome. Malate dehydrogenase  peroxisomal (EC 1.1.1.37, 1.1.1.299), no gene assigned.
- Flavin adenine dinucleotide oxidized + Succinate <-> Flavin adenine dinucleotide reduced + Fumarate in the mitochondria. Succinate dehydrogenase (EC 1.3.5.1), encoded by Sdha and Sdhd and Sdhc and Sdhb.
- Fumarate + H2O <-> L-Malate in the mitochondria. Fumarase  mitochondrial (EC 4.2.1.2), encoded by Fh.
- L-Malate + Nicotinamide adenine dinucleotide <-> H+ + Nicotinamide adenine dinucleotide - reduced + Oxaloacetate in the mitochondria. Malate dehydrogenase  mitochondrial (EC 1.1.1.37, 1.1.1.299), encoded by Mdh2.
- Acetyl-CoA + H2O + Oxaloacetate -> Citrate + Coenzyme A + H+ in the mitochondria. Citrate synthase (EC 2.3.3.16, 2.3.3.1, 2.3.3.3), encoded by Cs.
- Citrate <-> Isocitrate in the mitochondria. Aconitate hydratase (EC 4.2.1.3), encoded by Aco2.
- Isocitrate + Nicotinamide adenine dinucleotide -> 2-Oxoglutarate + CO2 + Nicotinamide adenine dinucleotide - reduced in the mitochondria. Isocitrate dehydrogenase  NAD (EC 1.1.1.286, 1.1.1.41), encoded by Idh3a and Idh3b and Idh3g.
- 2-Oxoglutarate + Coenzyme A + Nicotinamide adenine dinucleotide -> CO2 + Nicotinamide adenine dinucleotide - reduced + Succinyl-CoA in the mitochondria. 2-oxoglutarate dehydrogenase (EC 1.2.1.52, 2.3.1.61, 1.8.1.4, 1.2.4.2), encoded by Dld and Dlst and (Ogdh or Ogdhl).
- Coenzyme A + GTP + Succinate <-> GDP + Phosphate + Succinyl-CoA in the mitochondria. Succinyl-CoA ligase (GDP-forming) (EC 6.2.1.4), encoded by Suclg1 and Suclg2.
- ATP + Coenzyme A + Succinate <-> ADP + Phosphate + Succinyl-CoA in the mitochondria. Succinate  CoA ligase  ADP forming (EC 6.2.1.5), encoded by Suclg1 and Sucla2.
- Isocitrate + Nicotinamide adenine dinucleotide phosphate <-> 2-Oxoglutarate + CO2 + Nicotinamide adenine dinucleotide phosphate - reduced in the mitochondria. Isocitrate dehydrogenase  NADP (EC 1.1.1.42), encoded by Idh2.
- 2-Oxoglutarate + L-Alanine <-> L-Glutamate + Pyruvate in the mitochondria. L alanine transaminase  mitochondrial (EC 2.6.1.2), no gene assigned.

Genes: Acly, Aco1, Aco2, Dld, Dlst, Ogdh, Ogdhl, Cs, Fh, Idh3a, Idh3b, Idh3g, Idh1, Idh2, Mdh1b, Mdh1, Mdh2, Sdha, Sdhd, Sdhc, Sdhb, Suclg1, Suclg2, Sucla2